Organism: Bos taurus
Type: enzyme
General function: Involved in zinc ion binding
Specific function: Drastically down-regulated in response to PDGF-BB or cell injury, that promote smooth muscle cell proliferation and dedifferentiation. Seems to play a role in the development of the embryonic vascular system (By similarity).

## Associated metabolites
Zinc

Protein: Cysteine and glycine-rich protein 2 (gene CSRP2, UniProt Q32LE9, BMDBP02471)